Curated chemical-gene interactions, Comparative Toxicogenomics Database
Organism: Sus scrofa

The compound results in decreased cleavage of protein:
- CASP3 (PMID 28438630)

Effects on cell and tissue processes:
- the compound results in decreased induction by virus of host apoptotic process, in Testis, Epithelial Cells, Cell Line (PMID 28438630)
- the compound results in decreased positive regulation of viral life cycle, in Testis, Epithelial Cells, Cell Line (PMID 28438630)

Compound: dihydroouabain (MeSH C000977)
